cinchona alkaloids biosynthesis (MetaCyc pathway; reactions matched in BKMS-react)

- no enzyme assigned: 3-alpha(S)-Strictosidine <=> Corynantheal
   note: unclear reaction   multi-step reaction   incomplete reaction; natural substrates, multi-step reaction
   ids: KEGG R08496; MetaCyc RXN-22301
-  (EC 1.1.1): cinchonidine + cinchonine + NADP+ = cinchoninone + NADPH + H+
   note: natural substrates
   ids: MetaCyc RXN-9211
-  (EC 1.1.1): quinine + quinidine + NADP+ = quinidinone + NADPH + H+
   note: natural substrates
   ids: MetaCyc RXN-9212
- no enzyme assigned: corynantheal + oxidized electron carrier = cinchoninone + reduced two electron carrier
   note: natural substrates, generic
   ids: MetaCyc RXN-9218
- no enzyme assigned: Corynantheal <=> Quinidinone
   note: unclear reaction   incomplete reaction; This reaction is unbalanced. It appears unbalanced as in this literature.|CITS: [Battersby71]|; natural substrates
   ids: KEGG R08497; MetaCyc RXN-9219
Gene names in square brackets are Swiss-Prot proteins with that EC number.